Biosynthesis of monomeric and polymeric flavan-3-ols via the flavonoid pathway
Flavan-3-ols in Norway Spruce: Biosynthesis, Accumulation, and Function in Response to Attack by the Bark Beetle-Associated Fungus Ceratocystis polonica. Almuth Hammerbacher, et al. Plant Physiol. 2014 Apr;164(4):2107-2122. PMC3982766, Figure 1

Biosynthesis of monomeric and polymeric flavan-3-ols via the flavonoid pathway. The mechanism by which monomeric flavan-3-ol units are incorporated as terminal and extender units of growing chains is not known. CHI, Chalcone isomerase; FS, flavone synthase; F3H, flavanone-3-hydroxylase; F3′H, flavonol-3′-hydroxylase; F3′5′H, flavonol-3′5′-hydroxylase; FLS, flavonol synthase; ANS, anthocyanidin synthase.
